Category: Gemins
Organism: Homo sapiens
Source: HGNC, mainclass

Members (7):
1. DDX20, GEMIN2, GEMIN4, GEMIN5, GEMIN6, GEMIN7, GEMIN8